microRNA: hsa-miR-890
Species: Homo sapiens
Database: miRTarBase
Content: experimentally tested microRNA to target interactions; genes are those of the organism named

Weak evidence from HITS-CLIP, PMID 19536157 (4):
TBL3 B3GALNT1 CALN1 ZFP14

Weak evidence from HITS-CLIP, PMID 22927820 (2):
- SNX27 (sorting nexin 27)
- ZNF674 (zinc finger protein 674)

Weak evidence from HITS-CLIP, PMID 23313552 (15):
CLCC1, MED16, POTED, C3, SYTL3, TFDP2, ANKRD40, NDUFS5, DNAJC28, NKRF, ZNF566, MYADM, CAMLG, PIGP, DHODH

Weak evidence from HITS-CLIP, PMID 23706177 (9):
PRIM2, IKZF3, MCF2L2, BRI3BP, SLC19A3, EXOSC2, COX6B1, PRXL2C, ARL8B

Weak evidence from HITS-CLIP, PMID 23824327 (27):
ABCC9 AQP6 CCDC77 CDKAL1 CRKL FOSL2 FOXN3 GK5 GNL1 LIMCH1 LINC00598 LZIC METTL27 PGAM5 RAB36 SLC16A1 SLC16A4 SMAD9 TIMM50 TMTC1 TNS4 TRAPPC2 UBXN2B WDR12 ZMYM6
ZNF607 ZNF665

Weak evidence from HITS-CLIP, PMID 27418678 (1):
- SCYL3 (SCY1 like pseudokinase 3)

Weak evidence from PAR-CLIP, PMID 20371350 (8):
- YWHAQ (tyrosine 3-monooxygenase/tryptophan 5-monooxygenase activation protein theta)
- ZNF460 (zinc finger protein 460)
- STX7 (syntaxin 7)
- ARF1 (ARF GTPase 1)
- ZBTB37 (zinc finger and BTB domain containing 37)
- ZNF391 (zinc finger protein 391)
- BCL2L12 (BCL2 like 12)
- G3BP1 (G3BP stress granule assembly factor 1)

Weak evidence from PAR-CLIP, PMID 21572407 (4):
CCND2 PNISR PSMG1 UGT2B10

Weak evidence from PAR-CLIP, PMID 22012620 (4):
ZNF585B, PANX1, CECR2, HMGN2

Weak evidence from PAR-CLIP, PMID 22100165 (2):
HPS4, PRKCB

Weak evidence from PAR-CLIP, PMID 23446348 (7):
NARS1, NUP54, SLC25A45, MOAP1, DCK, UBXN2A, ALDH9A1

Weak evidence from PAR-CLIP, PMID 23592263 (8):
- CALM2 (calmodulin 2)
- DAZAP2 (DAZ associated protein 2)
- GAP43 (growth associated protein 43)
- H3-3B (H3.3 histone B)
- H3-5 (H3.5 histone)
- KLHDC8A (kelch domain containing 8A)
- WEE1 (WEE1 G2 checkpoint kinase)
- ZNRF3 (zinc and ring finger 3)

Weak evidence from PAR-CLIP, PMID 24398324 (1):
SNTN

Weak evidence from PAR-CLIP, PMID 26701625 (3):
CLU, FBRS, LIF

Weak evidence from PAR-CLIP, PMID 27292025 (10):
- MSMO1 (methylsterol monooxygenase 1)
- SMU1 (SMU1 DNA replication regulator and spliceosomal factor)
- PAICS (phosphoribosylaminoimidazole carboxylase and phosphoribosylaminoimidazolesuccinocarboxamide synthase)
- GNL3L (G protein nucleolar 3 like)
- MMS22L (MMS22 like, DNA repair protein)
- RIF1 (replication timing regulatory factor 1)
- CBY3 (chibby family member 3)
- ZSCAN22 (zinc finger and SCAN domain containing 22)
- ZNF747 (zinc finger protein 747)
- HAUS3 (HAUS augmin like complex subunit 3)
